Drug: Potassium phosphate, monobasic (JAN/NF)
KEGG drug D02050

Properties
  Formula: H2PO4. K
  Exact mass: 135.9328
  Mol weight: 136.09

Efficacy
  Pharmaceutic aid (buffering agent)

Classification
  Risk category of Japanese OTC drugs > Third-class OTC drugs > Inorganic and organic chemicals > Potassium phosphate, monobasic

Comment
  Conponent of Soldem (TN)

Cross-references
  CAS: 7778-77-0
  PubChem: 7849112
  LigandBox: D02050
  J-GLOBAL: J43.942H
